Caption: ATP, 2ATP, ADP, and 2ADP appear in the same metabolic pathway.
Paper: WinBEST-KIT: Biochemical Reaction Simulator for Analyzing Multi-Layered Metabolic Pathways. Tatsuya Sekiguchi, et al. Bioengineering (Basel). 2021 Aug;8(8):114. PMC8389272, F5
Pathway figure: WinBEST-KIT: Biochemical Reaction Simulator for Analyzing Multi-Layered Metabolic Pathways
